# NADH cytochrome B5 reductase deficiency
Organism: Homo sapiens
Source: DisGeNet, disease

Members (2):
CYB5R3, DLD